Non-Coding RNAs as Novel Regulators of Neuroinflammation in Alzheimer’s Disease
Non-Coding RNAs as Novel Regulators of Neuroinflammation in Alzheimer’s Disease. Yuqing Liu, et al. Front Immunol. 2022;13:908076. PMC9201920, F3

Effect of inflammatory miRNAs on AD inflammation. Multiple inflammatory miRNAs may play a synergistic or antagonistic role in different inflammatory pathways. For example, mir-146a targets the MyD88-related pathway by binding to TLR-4. At the same time, NF-κB is inhibited, preventing release of inflammatory factors. Meanwhile, miR-155 and miR-181a regulate a variety of inflammatory mediators. Microglial activation is important in various inflammatory processes and is stimulated by miR-34a and miR-486. Apoptosis, as the terminal link in the inflammatory response, also plays a significant part in the progression of AD and is regulated by miR-150.

Automatic matches of the figure's words to Homo sapiens gene names (unchecked): MYD88, TREM2, IL1B
Automatic matches of the figure's words to Mus musculus gene names (unchecked): Tlr2, Myd88, Trem2, Mir486
